Regulon: ydcI regulon
Species: Escherichia coli str. K-12 substr. MG1655
Database: Abasy Atlas
Regulator gene: b1422, DNA-binding transcriptional dual regulator YdcI

Activated targets (2):
- flu (b2000), CP4-44 prophage; antigen 43 (Ag43) phase-variable biofilm formation autotransporter: strong evidence
- b4435, ncRNA: strong evidence
